Relationship Between Aldose Reductase and Isoxazole Derivatives: An In Vitro and In Silico Approach to Its Correlation With Diabetic Conditions
The Relationship Between Aldose Reductase and Isoxazole Derivatives: An In Vitro and In Silico Approach to Its Correlation With Diabetic Conditions. Ahmet Esat Göner, et al. Biotechnol Appl Biochem. 2025 Jun 06;73(1). PMC12902737, F1

Polyol pathway [9]

Text mining of the figure suggests these Homo sapiens genes: AKR1B1, SARDH, SDHB, SORD, SDS, DECR1
